Relations of Homo sapiens H2AC18 in Comparative Toxicogenomics Database, through Pathway Commons
This database curates links between chemicals and genes. Its gene-to-gene pairs are inferred by rule, often only because both genes are linked to the same chemical, so the cited papers may not show a direct effect.

H2AC18 has its state changed by OGA.
H2AC18 is affected by 5-aza-2'-deoxycytidine [PMID 19194470]; Lactic Acid [PMID 30851411]; N(alpha)-methyl-L-tryptophan [PMID 31054353]; N,N,N',N'-tetrakis(2-pyridylmethyl)ethylenediamine [PMID 19013360]; S-(1,2-dichlorovinyl)-L-cysteine [PMID 35811015]; all-trans-retinoic acid [PMID 7501971, 15498508, 17185360, 17428788, 17761849, 17851529 and 3 more]; benzene [PMID 19162166]; benzene-1,2,4-triol [PMID 17572062]; benzo[a]pyrene [PMID 19770486, 20064835, 22316170]; berberine [PMID 27311644]; bis(2-chloroethyl) sulfide [PMID 25102026]; cadmium atom [PMID 35301059]; crocidolite asbestos [PMID 18687144]; diazinon [PMID 22964155]; doxorubicin [PMID 29803840]; enzyme inhibitor [PMID 23301498]; hydrogen peroxide [PMID 18951874, 20044591]; hydroquinone [PMID 23416264]; lipopolysaccharide [PMID 35811015]; menadione [PMID 20044591]; nickel sulfate [PMID 18651567]; paracetamol [PMID 21420995, 33387578]; silicon dioxide [PMID 25351596]; sodium arsenite [PMID 33939924]; tamibarotene [PMID 15498508].
H2AC18 is affected by thapsigargin [PMID 29453283]; theophylline [PMID 18951874]; troglitazone [PMID 19140230]; tunicamycin [PMID 22378314]; urethane [PMID 28818685]; valproic acid [PMID 28001369, 29154799]; zoledronic acid [PMID 24714768].
H2AC18 is in a complex with CAPRIN1.